UxaR - Bacteroidaceae
Bacteroidaceae, RegPrecise 3

Biological process: Glucuronate utilization; Galacturonate utilization
Effector: Glucuronate; Galacturonate
Regulator family: LacI
Regulator type: Transcription factor
Regulation mode: repressor
Genomes: Bacteroides thetaiotaomicron VPI-5482 (3 genes); Bacteroides ovatus ATCC 8483 (3 genes); Bacteroides uniformis ATCC 8492 (3 genes); Bacteroides stercoris ATCC 43183 (2 genes); Bacteroides eggerthii DSM 20697 (3 genes); Bacteroides cellulosilyticus DSM 14838 (3 genes)
Most common sites: AAAATAATTCGTATCTTTGC, GCAAAGATACGAATTATTTT, GCAAATATACGAATTATTTT, AAAATAATTCGTATATTTGC, AAAATTATTCGTATCTTTGC, GCAAAGATACGAATAATTTT

Regulated gene orthologs, most conserved first:
- uxaC (Uronate isomerase (EC 5.3.1.12)): 6 of 6 genomes (BT_0823, BACOVA_02558, BACUNI_00659, BACSTE_01410, BACEGG_02664, BACCELL_04798)
- uxaR (Predicted transcriptional regulator for galacturonate catabolism, LacI family): 6 of 6 genomes (BT0824, BACOVA_02559, BACUNI_00658, BACSTE_01411, BACEGG_02665, BACCELL_04799)
- uxaB (Altronate oxidoreductase (EC 1.1.1.58)): 5 of 6 genomes (BT0825, BACOVA_02560, BACUNI_00657, BACEGG_02666, BACCELL_04800)
